A mathematical model


Rules and equations
- d(Fe3)/dt = k_1 * Fe3_Arg + k13 * Fe3_NO + k12 * Fe2_NO * O2 - (k1 * Arg * Fe3 + k2 * Fe3)
- d(Fe3_Arg)/dt = k1 * Fe3 * Arg - (k_1 * Fe3_Arg + k3 * Fe3_Arg)
- d(Fe2)/dt = k2 * Fe3 + k_4 * Fe2_Arg - k4 * Fe2 * Arg
- d(Fe2_Arg)/dt = k3 * Fe3_Arg + k_5 * Fe3_O2_Arg + k4 * Fe2 * Arg - (k5 * Fe2_Arg * O2 + k_4 * Fe2_Arg)
- d(Fe3_O2_Arg)/dt = k5 * Fe2_Arg * O2 - (k6 * Fe3_O2_Arg + k_5 * Fe3_O2_Arg)
- d(Fe3_NOHA)/dt = k6 * Fe3_O2_Arg - k7 * Fe3_NOHA
- d(Fe2_NOHA)/dt = k7 * Fe3_NOHA + k_9 * Fe3_O2_NOHA + k8 * Fe2 * NOHA - (k_8 * Fe2_NOHA + k9 * Fe2_NOHA * O2)
- d(Fe3_O2_NOHA)/dt = k9 * Fe2_NOHA * O2 - (k10 * Fe3_O2_NOHA + k_9 * Fe3_O2_NOHA)
- d(Fe3_NO)/dt = k10 * Fe3_O2_NOHA - (k13 * Fe3_NO + k11 * Fe3_NO)
- d(Fe2_NO)/dt = k11 * Fe3_NO - k12 * Fe2_NO * O2
- d(NO)/dt = k13 * Fe3_NO
- d(citrulline)/dt = k10 * Fe3_O2_NOHA
- d(NO3)/dt = k12 * Fe2_NO * O2
- d(NOHA)/dt = k_8 * Fe2_NOHA - k8 * Fe2 * NOHA
- dNOdt = k13 * Fe3_NO

Parameters
Fe3 = 0.3 micromolar; Fe3_Arg = 0 micromolar; Fe2 = 0 micromolar; Fe2_Arg = 0 micromolar; Fe3_O2_Arg = 0 micromolar; Fe3_NOHA = 0 micromolar; Fe2_NOHA = 0 micromolar; Fe3_O2_NOHA = 0 micromolar; Fe3_NO = 0 micromolar; Fe2_NO = 0 micromolar; NO = 0 micromolar; citrulline = 0 micromolar
NO3 = 0 micromolar; NOHA = 0 micromolar; O2 = 100 micromolar; Arg = 100 micromolar; k1 = 6.6 second order rate constant; k_1 = 6.6 first order rate constant; k2 = 20.8 first order rate constant; k3 = 20.8 first order rate constant; k4 = 6.6 second order rate constant; k_4 = 6.6 first order rate constant; k5 = 8.5 second order rate constant; k_5 = 215.6 first order rate constant
k6 = 175.6 first order rate constant; k7 = 20.8 first order rate constant; k8 = 13.2 second order rate constant; k_8 = 13.2 first order rate constant; k9 = 8.6 second order rate constant; k_9 = 399.2 first order rate constant; k10 = 39.1 first order rate constant; k11 = 20.8 first order rate constant; k12 = 0.01 second order rate constant; k13 = 39.9 first order rate constant

This is Chen2007_NeuronalEndothelialNOS (BioModels MODEL0491251823).

Publication: PMID 17320763

This a model from the article:
Vascular and perivascular nitric oxide release and transport: biochemical pathways of neuronal nitric oxide synthase (NOS1) and endothelial nitric oxide synthase (NOS3).
Chen K, Popel AS Free Radic Biol Med. 2007 Mar 15;42(6):811-22. 17320763 ,
Abstract:
Nitric oxide (NO) derived from nitric oxide synthase (NOS) is an important paracrine effector that maintains vascular tone. The release of NO mediated by NOS isozymes under various O(2) conditions critically determines the NO bioavailability in tissues. Because of experimental difficulties, there has been no direct information on how enzymatic NO production and distribution change around arterioles under various oxygen conditions. In this study, we used computational models based on the analysis of biochemical pathways of enzymatic NO synthesis and the availability of NOS isozymes to quantify the NO production by neuronal NOS (NOS1) and endothelial NOS (NOS3). We compared the catalytic activities of NOS1 and NOS3 and their sensitivities to the concentration of substrate O(2). Based on the NO release rates predicted from kinetic models, the geometric distribution of NO sources, and mass balance analysis, we predicted the NO concentration profiles around an arteriole under various O(2) conditions. The results indicated that NOS1-catalyzed NO production was significantly more sensitive to ambient O(2) concentration than that catalyzed by NOS3. Also, the high sensitivity of NOS1 catalytic activity to O(2) was associated with significantly reduced NO production and therefore NO concentrations, upon hypoxia. Moreover, the major source determining the distribution of NO was NOS1, which was abundantly expressed in the nerve fibers and mast cells close to arterioles, rather than NOS3, which was expressed in the endothelium. Finally, the perivascular NO concentration predicted by the models under conditions of normoxia was paradoxically at least an order of magnitude lower than a number of experimental measurements, suggesting a higher abundance of NOS1 or NOS3 and/or the existence of other enzymatic or nonenzymatic sources of NO in the microvasculature.
This model was taken from the CellML repository and automatically converted to SBML.
The original model was: Chen K, Popel AS (2007) - version02
The original CellML model was created by:
Lloyd, Catherine, May
The University of Auckland
The Bioengineering Institute